Causal activity model. Organism: Saccharomyces cerevisiae S288C.

1. U6 snRNA binding, enabled by ECM2 [PMID 33547186]
   occurs in: nucleus [PMID 14562095]
   part of: mRNA splicing, via spliceosome [PMID 9528778]

Gene products: ECM2

Model: Ecm2p binds U6 snRNA in pre-RNA splicing